Curated chemical-gene interactions, Comparative Toxicogenomics Database (part 4 of 5)
Organism: Homo sapiens

- coniferaldehyde inhibits the reaction [the compound results in increased cell death], in Mouth, Cell Line, Tumor (PMID 26275128)
- Cyclosporine inhibits the reaction [the compound results in increased cell death], in KB Cells (PMID 11527970)
- Cyclosporine inhibits the reaction [the compound results in increased cell death], in U937 Cells (PMID 11527970)
- Drugs, Chinese Herbal inhibits the reaction [the compound results in increased cell death], in Hep G2 Cells (PMID 24582681)
- Glucose inhibits the reaction [the compound results in increased cell death], in U937 Cells (PMID 10486581)
- GSK3B protein inhibits the reaction [nectandrin-B inhibits the reaction [the compound results in increased cell death]], in Hep G2 Cells (PMID 27511913)
- KN 93 inhibits the reaction [rutecarpine inhibits the reaction [the compound results in increased cell death]], in Hep G2 Cells (PMID 28025122)
- Lutein inhibits the reaction [the compound results in increased cell death], in Leukocytes, Cell Line, Tumor (PMID 18653355)
- MAP2K1 protein inhibits the reaction [nectandrin-B inhibits the reaction [the compound results in increased cell death]], in Hep G2 Cells (PMID 27511913)
- N-(3-methoxyphenyl)-4-chlorocinnamanilide inhibits the reaction [rutecarpine inhibits the reaction [the compound results in increased cell death]], in Hep G2 Cells (PMID 28025122)
- nectandrin-B inhibits the reaction [the compound results in increased cell death], in Hep G2 Cells (PMID 27511913)
- NFE2L2 protein affects the reaction [nectandrin-B inhibits the reaction [the compound results in increased cell death]], in Hep G2 Cells (PMID 27511913)
- Pyruvic Acid inhibits the reaction [the compound results in increased cell death], in U937 Cells (PMID 10486581)
- Rotenone inhibits the reaction [the compound results in increased cell death], in KB Cells (PMID 11527970)
- Rotenone inhibits the reaction [the compound results in increased cell death], in U937 Cells (PMID 10486581, 11527970)
- rutecarpine inhibits the reaction [the compound results in increased cell death], in Hep G2 Cells (PMID 28025122)
- the compound results in increased cell death, in U937 Cells (PMID 10486581, 11527970, 15453636)
- the compound results in increased cell death, in Leukocytes, Cell Line, Tumor (PMID 18653355)
- the compound results in increased cell death, in KB Cells (PMID 11527970)
- the compound results in increased cell death, in Hep G2 Cells (PMID 24582681, 27511913, 28025122)
- the compound results in increased cell death, in Mouth, Cell Line, Tumor (PMID 26275128)
- the compound results in increased cell death, in Cervix Uteri, Cell Line, Tumor (PMID 25478571)
- the compound results in increased cell death, in Bronchi, Epithelial Cells, Cell Line (PMID 35077135)
- Vitamin K 3 analog promotes the reaction [the compound results in increased cell death], in Hep G2 Cells (PMID 29141199)
- zinc protoporphyrin inhibits the reaction [coniferaldehyde inhibits the reaction [the compound results in increased cell death]], in Mouth, Cell Line, Tumor (PMID 26275128)
- zinc protoporphyrin inhibits the reaction [rutecarpine inhibits the reaction [the compound results in increased cell death]], in Hep G2 Cells (PMID 28025122)
- 3,4-dihydroxyphenyllactic acid inhibits the reaction [the compound results in decreased cell growth], in Human Umbilical Vein Endothelial Cells (PMID 29128606)
- [Catechin co-treated with Hydrocortisone co-treated with the compound] results in decreased cell growth, in Monocytes, Cell Line (PMID 29935159)
- [Folic Acid co-treated with the compound] results in decreased cell growth, in Placenta, Epithelial Cells, Cell Line, Tumor (PMID 29425713)
- [Folic Acid deficiency co-treated with the compound] results in decreased cell growth, in Placenta, Epithelial Cells, Cell Line, Tumor (PMID 29425713)
- [Grape Seed Extract co-treated with Hydrocortisone co-treated with the compound] results in decreased cell growth, in Monocytes, Cell Line (PMID 29935159)
- [Hydrocortisone co-treated with the compound] results in decreased cell growth, in Monocytes, Cell Line (PMID 29935159)
- sodium boranocarbonate inhibits the reaction [the compound results in decreased cell growth], in Hep G2 Cells (PMID 30273691)
- the compound results in decreased cell growth, in Human Umbilical Vein Endothelial Cells (PMID 29128606)
- the compound results in decreased cell growth, in Monocytes, Cell Line (PMID 29935159)
- the compound results in decreased cell growth, in Hep G2 Cells (PMID 30273691)
- 1-(3,4-dihydroxyphenyl)-3-(2-methoxyphenyl)prop-2-en-1-one inhibits the reaction [the compound results in decreased cell population proliferation], in Retina, Neuroglia, Cell Line, Transformed (PMID 29111459)
- [Folic Acid co-treated with the compound] results in decreased cell population proliferation, in Placenta, Epithelial Cells, Cell Line, Tumor (PMID 29425713)
- NFE2L2 protein affects the reaction [rutecarpine inhibits the reaction [the compound results in decreased cell population proliferation]], in Hep G2 Cells (PMID 28025122)
- Plant Extracts inhibits the reaction [the compound results in decreased cell population proliferation], in Hepatocytes, Cell Line, Transformed (PMID 27050144)
- Quercetin inhibits the reaction [the compound results in decreased cell population proliferation], in Hepatocytes, Cell Line, Transformed (PMID 27050144)
- Resveratrol inhibits the reaction [the compound results in decreased cell population proliferation], in Human Umbilical Vein Endothelial Cells (PMID 25522270)
- rutecarpine inhibits the reaction [the compound results in decreased cell population proliferation], in Hep G2 Cells (PMID 28025122)
- Silymarin inhibits the reaction [the compound results in decreased cell population proliferation], in Hepatocytes, Cell Line, Transformed (PMID 27050144)
- [the compound co-treated with Cyclosporine] results in decreased cell population proliferation, in U937 Cells (PMID 10486581)
- the compound results in decreased cell population proliferation, in Human Umbilical Vein Endothelial Cells (PMID 25522270)
- the compound results in decreased cell population proliferation, in Hepatocytes, Cell Line, Transformed (PMID 27050144)
- the compound results in decreased cell population proliferation, in Hep G2 Cells (PMID 28025122)
- the compound results in decreased cell population proliferation, in Retina, Neuroglia, Cell Line, Transformed (PMID 29111459)
- caffeic acid inhibits the reaction [the compound results in decreased cellular metabolic process], in Endothelial Cells, Cell Line, Transformed (PMID 38272317)
- Chlorogenic Acid inhibits the reaction [the compound results in decreased cellular metabolic process], in Endothelial Cells, Cell Line, Transformed (PMID 38272317)
- Curcumin inhibits the reaction [the compound results in decreased cellular metabolic process], in Endothelial Cells, Cell Line, Transformed (PMID 38272317)
- ferulic acid inhibits the reaction [the compound results in decreased cellular metabolic process], in Endothelial Cells, Cell Line, Transformed (PMID 38272317)
- protocatechuic acid inhibits the reaction [the compound results in decreased cellular metabolic process], in Endothelial Cells, Cell Line, Transformed (PMID 38272317)
- Rosmarinic Acid inhibits the reaction [the compound results in decreased cellular metabolic process], in Endothelial Cells, Cell Line, Transformed (PMID 38272317)
- salvianolic acid B inhibits the reaction [the compound results in decreased cellular metabolic process], in Endothelial Cells, Cell Line, Transformed (PMID 38272317)
- the compound results in decreased cellular metabolic process, in Endothelial Cells, Cell Line, Transformed (PMID 38272317)
- coniferaldehyde inhibits the reaction [the compound results in increased cellular response to DNA damage stimulus], in Mouth, Cell Line, Tumor (PMID 26275128)
- EUK-134 inhibits the reaction [the compound results in increased cellular response to DNA damage stimulus], in Caco-2 Cells (PMID 21658250)
- indolo(3,2-b)carbazole inhibits the reaction [the compound results in increased cellular response to DNA damage stimulus], in Caco-2 Cells (PMID 26856715)
- the compound results in increased cellular response to DNA damage stimulus, in Mouth, Cell Line, Tumor (PMID 26275128)
- the compound results in increased cellular response to DNA damage stimulus, in Caco-2 Cells (PMID 21658250, 26856715)
- the compound results in increased cellular response to DNA damage stimulus, in Adipose Tissue, Mesenchymal Stem Cells (PMID 29549414)
- the compound results in increased cellular response to DNA damage stimulus, in Liver, Cells (PMID 29549414)
- the compound results in increased cellular response to tert-butyl hydroperoxide, in Hep G2 Cells (PMID 27509014)
- [the compound results in increased cellular response to tert-butyl hydroperoxide] which results in increased chemical synthesis of Hydroxyl Radical, in Hep G2 Cells (PMID 27509014)
- [the compound results in increased cellular response to tert-butyl hydroperoxide] which results in increased chemical synthesis of methyl radical, in Hep G2 Cells (PMID 27509014)
- Chalcones inhibits the reaction [the compound results in decreased chemical homeostasis], in Serum (PMID 32289290)
- Chalcones inhibits the reaction [[the compound results in decreased chemical homeostasis] which results in decreased abundance of Antioxidants], in Serum (PMID 32289290)
- Chalcones inhibits the reaction [[the compound results in decreased chemical homeostasis] which results in decreased abundance of Sulfhydryl Compounds], in Serum (PMID 32289290)
- Chalcones inhibits the reaction [[the compound results in decreased chemical homeostasis] which results in increased abundance of Oxidants], in Serum (PMID 32289290)
- the compound results in decreased chemical homeostasis, in Serum (PMID 32289290)
- [the compound results in decreased chemical homeostasis] which results in decreased abundance of Antioxidants, in Serum (PMID 32289290)
- [the compound results in decreased chemical homeostasis] which results in decreased abundance of Sulfhydryl Compounds, in Serum (PMID 32289290)
- [the compound results in decreased chemical homeostasis] which results in increased abundance of Oxidants, in Serum (PMID 32289290)
- the compound results in increased detection of oxidative stress, in THP-1 Cells, Microglia (PMID 34774662)
- the compound affects DNA methylation on cytosine, in Hep G2 Cells (PMID 29432895)
- the compound results in increased DNA methylation on cytosine, in Hep G2 Cells (PMID 27509014)
- [the compound results in increased DNA methylation on cytosine] which results in increased abundance of 5-Methylcytosine, in Hep G2 Cells (PMID 27509014)
- [the compound results in increased response to oxidative stress] which affects DNA methylation on cytosine, in Hep G2 Cells (PMID 27509014)
- the compound results in increased ferroptosis, in Keratinocytes, Cell Line (PMID 28975372)
- 3,4-dihydroxyphenyllactic acid inhibits the reaction [the compound results in increased gluconeogenesis], in Human Umbilical Vein Endothelial Cells (PMID 29128606)
- the compound results in increased gluconeogenesis, in Human Umbilical Vein Endothelial Cells (PMID 29128606)
- 3-(pyridin-3-ylsulfonyl)-5-(trifluoromethyl)-2H-chromen-2-one inhibits the reaction [the compound results in decreased glutathione biosynthetic process], in Bronchi, Epithelial Cells (PMID 28790194)
- bardoxolone methyl inhibits the reaction [the compound results in decreased glutathione biosynthetic process], in Bronchi, Epithelial Cells (PMID 28790194)
- Dimethyl Fumarate inhibits the reaction [the compound results in decreased glutathione biosynthetic process], in Bronchi, Epithelial Cells (PMID 28790194)
- [Folic Acid co-treated with the compound] results in increased glutathione biosynthetic process, in Placenta, Epithelial Cells, Cell Line, Tumor (PMID 29425713)
- [Folic Acid deficiency co-treated with the compound] results in increased glutathione biosynthetic process, in Placenta, Epithelial Cells, Cell Line, Tumor (PMID 29425713)
- GSK3B protein inhibits the reaction [nectandrin-B inhibits the reaction [the compound results in decreased glutathione biosynthetic process]], in Hep G2 Cells (PMID 27511913)
- isosalipurposide inhibits the reaction [the compound results in decreased glutathione biosynthetic process], in Hep G2 Cells (PMID 26028482)
- MAP2K1 protein inhibits the reaction [nectandrin-B inhibits the reaction [the compound results in decreased glutathione biosynthetic process]], in Hep G2 Cells (PMID 27511913)
- nectandrin-B inhibits the reaction [the compound results in decreased glutathione biosynthetic process], in Hep G2 Cells (PMID 27511913)
- sodium boranocarbonate inhibits the reaction [the compound results in decreased glutathione biosynthetic process], in Hep G2 Cells (PMID 30273691)
- sulforaphane inhibits the reaction [the compound results in decreased glutathione biosynthetic process], in Bronchi, Epithelial Cells (PMID 28790194)
- the compound results in decreased glutathione biosynthetic process, in Caco-2 Cells (PMID 22956110)
- the compound results in decreased glutathione biosynthetic process, in Hep G2 Cells (PMID 26028482, 27511913, 30273691)
- the compound results in decreased glutathione biosynthetic process (PMID 27670152)
- the compound results in decreased glutathione biosynthetic process, in Bronchi, Epithelial Cells (PMID 28790194)
- puag-haad inhibits the reaction [the compound affects glutathione metabolic process], in Hep G2 Cells (PMID 26102008)
- puag-haad inhibits the reaction [[the compound affects glutathione metabolic process] which results in decreased abundance of Glutathione], in Hep G2 Cells (PMID 26102008)
- the compound affects glutathione metabolic process, in Hep G2 Cells (PMID 26102008)
- [the compound affects glutathione metabolic process] which results in decreased abundance of Glutathione, in Hep G2 Cells (PMID 26102008)
- [Folic Acid co-treated with the compound] results in increased glutathione peroxidase activity, in Placenta, Epithelial Cells, Cell Line, Tumor (PMID 29425713)
- Resveratrol inhibits the reaction [the compound results in decreased glutathione peroxidase activity], in Human Umbilical Vein Endothelial Cells (PMID 25522270)
- SIRT3 mutant form inhibits the reaction [Resveratrol inhibits the reaction [the compound results in decreased glutathione peroxidase activity]], in Human Umbilical Vein Endothelial Cells (PMID 25522270)
- the compound results in decreased glutathione peroxidase activity, in Human Umbilical Vein Endothelial Cells (PMID 25522270)
- the compound results in decreased gonadotropin secretion, in Trophoblasts, Cells, Cultured (PMID 36982514)
- Catechin inhibits the reaction [the compound results in decreased histone deacetylase activity], in Monocytes, Cell Line, Cell Nucleus (PMID 29935159)
- Grape Seed Extract inhibits the reaction [the compound results in decreased histone deacetylase activity], in Monocytes, Cell Line, Cell Nucleus (PMID 29935159)
- the compound results in decreased histone deacetylase activity, in Monocytes, Cell Line, Cell Nucleus (PMID 29935159)
- the compound affects hydrogen peroxide metabolic process, in Neurons, Cell Line, Tumor (PMID 34029635)
- [the compound affects hydrogen peroxide metabolic process] which results in increased abundance of Hydrogen Peroxide, in Neurons, Cell Line, Tumor (PMID 34029635)
- 3,4-dihydroxyphenyllactic acid inhibits the reaction [the compound results in increased indoleacetic acid biosynthetic process], in Human Umbilical Vein Endothelial Cells (PMID 29128606)
- the compound results in increased indoleacetic acid biosynthetic process, in Human Umbilical Vein Endothelial Cells (PMID 29128606)
- the compound results in increased inflammatory response, in Retina, Neuroglia, Cell Line, Transformed (PMID 29111459)
- [Folic Acid co-treated with the compound] results in increased lactate dehydrogenase activity, in Placenta, Epithelial Cells, Cell Line, Tumor, Extracellular Space (PMID 29425713)
- [Folic Acid co-treated with the compound] results in increased lactate dehydrogenase activity, in Placenta, Trophoblasts, Cell Line, Extracellular Space (PMID 29425713)
- [Folic Acid deficiency co-treated with the compound] results in increased lactate dehydrogenase activity, in Placenta, Trophoblasts, Cell Line, Extracellular Space (PMID 29425713)
- [Folic Acid deficiency co-treated with the compound] results in increased lactate dehydrogenase activity, in Placenta, Epithelial Cells, Cell Line, Tumor, Extracellular Space (PMID 29425713)
- 3,4-dihydroxyphenyllactic acid inhibits the reaction [the compound results in increased lipid catabolic process], in Human Umbilical Vein Endothelial Cells (PMID 29128606)
- [Folic Acid co-treated with the compound] results in increased lipid catabolic process, in Placenta, Epithelial Cells, Cell Line, Tumor (PMID 29425713)
- the compound results in increased lipid catabolic process, in Human Umbilical Vein Endothelial Cells (PMID 29128606)
- 3,5-dimethoxy-4'-hydroxystilbene inhibits the reaction [the compound results in increased lipid oxidation], in Embryo, Mammalian, Fibroblasts, Cells, Cultured (PMID 11316812)
- 3,5-dimethoxy-4'-hydroxystilbene inhibits the reaction [[the compound results in increased lipid oxidation] which results in increased abundance of Thiobarbituric Acid Reactive Substances], in Embryo, Mammalian, Fibroblasts, Cells, Cultured (PMID 11316812)
- Ascorbic Acid promotes the reaction [Quercetin inhibits the reaction [the compound results in increased lipid oxidation]], in Erythrocytes (PMID 12818473)
- Ascorbic Acid promotes the reaction [Quercetin inhibits the reaction [[the compound results in increased lipid oxidation] which results in increased abundance of Thiobarbituric Acid Reactive Substances]], in Erythrocytes (PMID 12818473)
- Ascorbic Acid promotes the reaction [Rutin inhibits the reaction [the compound results in increased lipid oxidation]], in Erythrocytes (PMID 12818473)
- Ascorbic Acid promotes the reaction [Rutin inhibits the reaction [[the compound results in increased lipid oxidation] which results in increased abundance of Thiobarbituric Acid Reactive Substances]], in Erythrocytes (PMID 12818473)
- dihydroresveratrol inhibits the reaction [the compound results in increased lipid oxidation], in Embryo, Mammalian, Fibroblasts, Cells, Cultured (PMID 11316812)
- dihydroresveratrol inhibits the reaction [[the compound results in increased lipid oxidation] which results in increased abundance of Thiobarbituric Acid Reactive Substances], in Embryo, Mammalian, Fibroblasts, Cells, Cultured (PMID 11316812)
- Quercetin inhibits the reaction [the compound results in increased lipid oxidation], in Erythrocytes (PMID 12818473)
- Quercetin inhibits the reaction [[the compound results in increased lipid oxidation] which results in increased abundance of Thiobarbituric Acid Reactive Substances], in Erythrocytes (PMID 12818473)
- Resveratrol inhibits the reaction [the compound results in increased lipid oxidation], in Embryo, Mammalian, Fibroblasts, Cells, Cultured (PMID 11316812)
- Resveratrol inhibits the reaction [[the compound results in increased lipid oxidation] which results in increased abundance of Thiobarbituric Acid Reactive Substances], in Embryo, Mammalian, Fibroblasts, Cells, Cultured (PMID 11316812)
- Rutin inhibits the reaction [the compound results in increased lipid oxidation], in Erythrocytes (PMID 12818473)
- Rutin inhibits the reaction [[the compound results in increased lipid oxidation] which results in increased abundance of Thiobarbituric Acid Reactive Substances], in Erythrocytes (PMID 12818473)
- the compound results in increased lipid oxidation, in Erythrocytes (PMID 12818473)
- the compound results in increased lipid oxidation, in Embryo, Mammalian, Fibroblasts, Cells, Cultured (PMID 11316812)
- [the compound results in increased lipid oxidation] which results in increased abundance of Thiobarbituric Acid Reactive Substances, in Erythrocytes (PMID 12818473)
- [the compound results in increased lipid oxidation] which results in increased abundance of Thiobarbituric Acid Reactive Substances, in Embryo, Mammalian, Fibroblasts, Cells, Cultured (PMID 11316812)
- 3,4-dihydroxyphenyllactic acid inhibits the reaction [the compound results in increased L-phenylalanine biosynthetic process], in Human Umbilical Vein Endothelial Cells (PMID 29128606)
- the compound results in increased L-phenylalanine biosynthetic process, in Human Umbilical Vein Endothelial Cells (PMID 29128606)
- 3,4-dihydroxyphenyllactic acid inhibits the reaction [the compound results in increased melanin biosynthetic process], in Human Umbilical Vein Endothelial Cells (PMID 29128606)
- the compound results in increased melanin biosynthetic process, in Human Umbilical Vein Endothelial Cells (PMID 29128606)
- 5,9a-dihydro-5-oxopyrrolo(2,1-c-3,4-b')dithiomorpholine inhibits the reaction [the compound results in increased membrane lipid catabolic process], in U937 Cells (PMID 15453636)
- caffeic acid inhibits the reaction [the compound results in increased membrane lipid catabolic process], in U937 Cells (PMID 9870564)
- the compound results in increased membrane lipid catabolic process, in U937 Cells (PMID 15453636, 9870564)
- Resveratrol inhibits the reaction [the compound results in decreased NADH dehydrogenase (ubiquinone) activity], in Human Umbilical Vein Endothelial Cells (PMID 25522270)
- the compound results in decreased NADH dehydrogenase (ubiquinone) activity, in Human Umbilical Vein Endothelial Cells (PMID 25522270)
- Acetylcysteine inhibits the reaction [the compound results in increased necrotic cell death], in Keratinocytes, Cell Line (PMID 28975372)
- ferrostatin-1 inhibits the reaction [the compound results in increased necrotic cell death], in Keratinocytes, Cell Line (PMID 28975372)
- liproxstatin-1 inhibits the reaction [the compound results in increased necrotic cell death], in Keratinocytes, Cell Line (PMID 28975372)
- necrostatin-1 inhibits the reaction [the compound results in increased necrotic cell death], in Keratinocytes, Cell Line (PMID 28975372)
- the compound results in increased necrotic cell death, in Keratinocytes, Cell Line (PMID 28975372)
- epigallocatechin gallate inhibits the reaction [the compound affects negative regulation of glucose transmembrane transport], in Placenta, Cell Line (PMID 24432408, 24513520)
- Quercetin inhibits the reaction [the compound affects negative regulation of glucose transmembrane transport], in Placenta, Cell Line (PMID 24432408, 24513520)
- Resveratrol inhibits the reaction [the compound affects negative regulation of glucose transmembrane transport], in Placenta, Cell Line (PMID 24432408, 24513520)
- the compound affects negative regulation of glucose transmembrane transport, in Placenta, Cell Line (PMID 24432408, 24513520)
- LY96 protein affects the reaction [the compound results in increased nitric oxide biosynthetic process], in Retina, Neuroglia, Cell Line, Transformed (PMID 29111459)
- the compound results in increased nitric oxide biosynthetic process, in Retina, Neuroglia, Cell Line, Transformed (PMID 29111459)
- Adenosine Triphosphate promotes the reaction [the compound results in increased nucleic acid phosphodiester bond hydrolysis], in U937 Cells (PMID 9511736)
- Caffeine promotes the reaction [the compound results in increased nucleic acid phosphodiester bond hydrolysis], in U937 Cells (PMID 9511736)
- Ruthenium Red affects the reaction [the compound results in increased nucleic acid phosphodiester bond hydrolysis], in U937 Cells (PMID 9511736)
- Ruthenium Red inhibits the reaction [Adenosine Triphosphate promotes the reaction [the compound results in increased nucleic acid phosphodiester bond hydrolysis]], in U937 Cells (PMID 9511736)
- Ryanodine inhibits the reaction [Adenosine Triphosphate promotes the reaction [the compound results in increased nucleic acid phosphodiester bond hydrolysis]], in U937 Cells (PMID 9511736)
- the compound results in increased nucleic acid phosphodiester bond hydrolysis, in U937 Cells (PMID 9511736)
- 1-(3,4-dihydroxyphenyl)-3-(2-methoxyphenyl)prop-2-en-1-one inhibits the reaction [the compound results in increased positive regulation of apoptotic process], in Retinal Pigment Epithelium, Cell Line (PMID 28063877)
- Antineoplastic Agents, Immunological inhibits the reaction [[Deferoxamine co-treated with the compound] results in increased positive regulation of apoptotic process], in Retinal Pigment Epithelium, Cell Line (PMID 35690295)
- [Deferoxamine co-treated with the compound] results in increased positive regulation of apoptotic process, in Retinal Pigment Epithelium, Cell Line (PMID 35690295)
- LY96 protein promotes the reaction [the compound results in increased positive regulation of apoptotic process], in Retinal Pigment Epithelium, Cell Line (PMID 28063877)
- MIR184 mRNA inhibits the reaction [[Deferoxamine co-treated with the compound] results in increased positive regulation of apoptotic process], in Retinal Pigment Epithelium, Cell Line (PMID 35690295)
- puag-haad inhibits the reaction [the compound results in increased positive regulation of apoptotic process], in Hep G2 Cells (PMID 26102008)
- the compound promotes the reaction [Deferoxamine results in increased positive regulation of apoptotic process], in Retinal Pigment Epithelium, Cell Line (PMID 35690295)
- the compound results in increased positive regulation of apoptotic process, in Hep G2 Cells (PMID 26102008)
- the compound results in increased positive regulation of apoptotic process, in Retinal Pigment Epithelium, Cell Line (PMID 28063877)
- the compound results in increased positive regulation of apoptotic process, in Lung, Cell Line, Tumor (PMID 28633978)
- the compound results in increased positive regulation of apoptotic process, in Caco-2 Cells (PMID 33554279)
- 3-methylquercetin inhibits the reaction [[the compound results in increased abundance of Reactive Oxygen Species] which affects positive regulation of cell death], in Hep G2 Cells (PMID 24211276)
- Drugs, Chinese Herbal inhibits the reaction [the compound results in increased positive regulation of cell death], in Hep G2 Cells (PMID 28733231)
- [the compound results in increased abundance of Reactive Oxygen Species] which affects positive regulation of cell death, in Hep G2 Cells (PMID 24211276)
- the compound results in increased positive regulation of cell death, in Hep G2 Cells (PMID 28733231)
- Drugs, Chinese Herbal inhibits the reaction [the compound results in decreased positive regulation of cell population proliferation], in Hep G2 Cells (PMID 28733231)

Compound: tert-Butylhydroperoxide (MeSH D020122)
